Organism: Homo sapiens
Location: Secreted; extracellular space; extracellular matrix
General function: Cell wall/membrane/envelope biogenesis
Specific function: Binds to heparin. Induces cell attachment and spreading and plays a role in cell adhesion. May play a role in extracellular matrix mineralization
Domains: Fasciclin (PF02469)

## Associated metabolites
Calcium

## References
PMID 19159218, PMID 15489334, PMID 16335952, PMID 15057823, PMID 8363580, PMID 12235007, PMID 11550156, PMID 15082792, PMID 18450759

Protein: Periostin (gene POSTN, UniProt Q15063, HMDBP07947, locus 13q13.3); also called OSF-2, Osteoblast-specific factor 2, PN